NSD1 (nuclear receptor binding SET domain protein 1)
Signalling relations curated in SPIKE. Organism: Homo sapiens.

Downstream: NSD1 regulates (effect not stated) H3 by methylation, acting on H3C7 [Allis 2007, PMID 18022353]
Downstream: NSD1 activates (+) the regulation of H3K36-met by H3K36-unmet by methylation, acting on H3K36-unmet [Shi 2007, PMID 17909537]
Interacts with: AR (IP) [PMID 11509567, 16713569]; FBLN2 (IP) [PMID 16713569]; RARA (IP) [PMID 16713569]